Pathway figure: Proposed mechanism for the MEcPP formation catalyzed by IspF
Paper: The MEP pathway: Promising drug targets in the fight against tuberculosis. Xu Wang, et al. ACS Infect Dis. ;4(3):278-290. PMC6997954, F7
